Organism: Methanopyrus kandleri (strain AV19 / DSM 6324 / JCM 9639 / NBRC 100938)

Member: Pyridoxal 5'-phosphate synthase subunit PdxS, gene pdxS (MK1371), UniProt Q8TVL8, EC 4.3.3.6
  aldehydo-D-ribose 5-phosphate + D-glyceraldehyde 3-phosphate + L-glutamine = pyridoxal 5'-phosphate + L-glutamate + phosphate + 3 H2O + H(+) [RHEA:31507]
  Function: Catalyzes the formation of pyridoxal 5'-phosphate from ribose 5-phosphate (RBP), glyceraldehyde 3-phosphate (G3P) and ammonia. The ammonia is provided by the PdxT subunit. Can also use ribulose 5-phosphate and dihydroxyacetone phosphate as substrates, resulting from enzyme-catalyzed isomerization of RBP and G3P, respectively.
  Evidence for the pathway: by sequence model
Member: Pyridoxal 5'-phosphate synthase subunit PdxT, gene pdxT (MK1062), UniProt Q8TWH2, EC 4.3.3.6, 3.5.1.2
  aldehydo-D-ribose 5-phosphate + D-glyceraldehyde 3-phosphate + L-glutamine = pyridoxal 5'-phosphate + L-glutamate + phosphate + 3 H2O + H(+) [RHEA:31507]
  L-glutamine + H2O = L-glutamate + NH4(+) [RHEA:15889]
  Evidence for the pathway: by sequence model

Pathway: pyridoxal 5'-phosphate biosynthesis (cofactor biosynthesis) in Methanopyrus kandleri (strain AV19 / DSM 6324 / JCM 9639 / NBRC 100938).
